Pathway figure: Following stroke, the stability of NICD is increased by its interaction with Pin1, and the NICD-Pin1 complex then translocates to the nucleus
Paper: Notch signaling and neuronal death in stroke. Thiruma V. Arumugam, et al. Prog Neurobiol. 2018 Jun-Aug;165-167:103-116. PMC6100747, F5
Text mining of the figure suggests these Homo sapiens genes: AEN, TLR2, PIN1, HIF1A, VHL

Caption: Following stroke, the stability of NICD is increased by its interaction with Pin1, and the NICD-Pin1 complex then translocates to the nucleus. Simultaneously, the reduced oxygen level leads to activation of HIF-1α, which then translocates to the nucleus where it functions as a transcription factor. Cell surface receptors elicit phosphorylation of IκBα, the Inhibitor protein of the NF-complex (p65 and p50), making it ubiquitinated and resulting in activation of the NF-κB pathway where the complex also functions as a transcription factor after nuclear translocation. The MAPK pathway is also elicited during activation of cell surface receptors and downstream kinases of the MAPK pathway, p38 and JNK, which then phosphorylate key residues of p53 to facilitate its nuclear translocation once stabilized by its interaction with Pin1. The nuclear proteins, HIF-1α, p65/p50, p53/Pin1 and NICD/Pin1. along with the NICD-binding protein RBP-J/MAML, and co-activator proteins p300, CREB and AP-1, form the ‘multi-protein complex’, a proposed transcriptional complex assembled during ischemic stroke.
